Avermectin A1a aglycone (cpd08777) in ModelSEED biochemistry

formula C35H50O8, charge 0, mass 598.0; SMILES CCC(C)[C@H]1O[C@]2(C=C[C@@H]1C)C[C@@H]1C[C@@H](C/C=C(\C)[C@@H](O)[C@@H](C)/C=C/C=C3\CO[C@@H]4[C@H](OC)C(C)=C[C@@H](C(=O)O1)[C@]34O)O2; InChIKey FZZBQPABSWVSND-UBDJLKLUSA-N

KEGG C11980

Formed in:
- S-Adenosyl-L-methionine + Avermectin B1a aglycone <=> S-Adenosyl-homocysteine + H+ + Avermectin A1a aglycone (rxn04338, EC 2.1.1.-)
Consumed in:
- dTDP-L-oleandrose + Avermectin A1a aglycone <=> H+ + dTDP + Avermectin A1a monosaccharide (rxn04351, EC 2.4.1.-)